ACHE (acetylcholinesterase (Yt blood group))
Homo sapiens, PhosphoSitePlus regulatory sites

Protein type: EC 3.1.1.7; Hydrolase; Lipid Metabolism - glycerophospholipid; Membrane protein, GPI anchor
UniProt: P22303

Modified sites with a known effect (1):
- Y164 phosphorylation: GASSLDVyDGRFLVQ | domain COesterase | function: enzymatic activity, induced | PMID 7836436
